Pathway figure: Molecular mechanisms associated with acylcarnitine expression in substantia nigra 3 days post-TBI
Paper: Mapping Spatiotemporal Microproteomics Landscape in Experimental Model of Traumatic Brain Injury Unveils a link to Parkinson's Disease. Khalil Mallah, et al. Mol Cell Proteomics. 2019 Aug;18(8):1669-1682. PMC6683007, F7
Automatic matches of the figure's words to Homo sapiens gene names (unchecked): TLR4, GPR158, HMGB1

Caption: Schematic representation of molecular mechanisms associated with acylcarnitine expression in substantia nigra 3 days post-TBI. Acylcarnitines were found to be associated with microglia and are specifically found by MALD MSI, 3 days post-TBI, in the subtantia nigra. Spatially resolved proteomics reveals the expression of proteins known to be involved in PD. Acylcarnitines are known to activate microglial through TLR4/MyD88 pathway leading to inflammatory cytokines and alarmins (Galectin-3). GAL-3 is a pro-inflammatory protein known to promote neuron inflammation leading to the expression of proteins which were recently shown to be involved in PD (GPR158, HMGB1, GAD1). Docking models between HMGB1 and α -synuclein as well as between HMGB1-osteocalcin and GPR158 are also presented. This putative physiological pathway could make a link between chronic TBI and PD.
